Possible Homo sapiens genes, matched automatically to the figure's text: ODC1, SLC25A21, HOXD13, SFTPD, AMD1, SMOX, PAOX, SAT1

Caption: Cellular polyamine pathways. ODC catalyzes decarboxylation of L-ornithine to produce putrescine [NH2(CH2)4NH2]. Two other enzymes are involved in spermidine (spd) synthesis. First, S-adenosylmethionine decarboxylase (SAM-DC) converts SAM to decarboxylated SAM (dcSAM). Spermidine (spm) synthase then transfers an amino propyl radical (NH2-CH2-CH2-CH2-) from dcSAM to putrescine to produce spermidine [NH2(CH2)3NH(CH2)4NH2]. Similarly, spermine synthase transfers an amino propyl radical from dcSAM to spermidine to produce spermine [NH2(CH2)3NH(CH2)4NH-(CH2)3NH2]. In the catabolic pathway, spermidine/spermine N1-acetyltransferase (SSAT) first converts spermine to N1, N12-diacetylspermine, which is then oxidized to spermidine by polyamine oxidase (PAO). Similarly, SSAT converts spermidine to N1-acetylspermidine, which is then oxidized to putrescine by PAO. The two rate-limiting enzymes in (forward) polyamine synthesis are in bold
Paper: Can peri-ovulatory putrescine supplementation improve egg quality in older infertile women?. Yong Tao, et al. J Assist Reprod Genet. 2019 Mar;36(3):395-402. PMC6439130, F2
Pathway figure: Cellular polyamine pathways
